Left side:
- a 1,2-diacyl-3-O-(beta-D-galactosyl)-sn-glycerol [1,2-diacyl-3-β-D-galactosyl-sn-glycerol]: CHEBI:17615; formula C11H16O10R2, charge 0; SMILES [1*]C(=O)OC[C@H](CO[C@@H]1O[C@H](CO)[C@H](O)[C@H](O)[C@H]1O)OC([2*])=O
- a 1,2-diacylglycerol [1,2-diglyceride]: CHEBI:49172; formula C5H6O5R2, charge 0; SMILES [1*]C(=O)OCC(CO)OC([2*])=O
Right side:
- a 1-acyl-3-O-(beta-D-galactosyl)-sn-glycerol [1-acyl-3-O-(β-D-galactosyl)-sn-glycerol]: CHEBI:228229; formula C10H17O9R, charge 0; SMILES [1*]C(=O)OC[C@@H](O)CO[C@@H]1O[C@H](CO)[C@H](O)[C@H](O)[C@H]1O
- a triacylglycerol [triglyceride]: CHEBI:17855; formula C6H5O6R3, charge 0; SMILES [1*]C(=O)OCC(COC([3*])=O)OC([2*])=O
Reaction SMILES (left to right): [1*]C(=O)OC[C@H](CO[C@@H]1O[C@H](CO)[C@H](O)[C@H](O)[C@H]1O)OC([2*])=O.[1*]C(=O)OCC(CO)OC([2*])=O>>[1*]C(=O)OC[C@@H](O)CO[C@@H]1O[C@H](CO)[C@H](O)[C@H](O)[C@H]1O.[1*]C(=O)OCC(COC([3*])=O)OC([2*])=O
Status: preliminary, chemically balanced.

These participants make up RHEA:77999: a 1,2-diacyl-3-O-(beta-D-galactosyl)-sn-glycerol + a 1,2-diacylglycerol = a 1-acyl-3-O-(beta-D-galactosyl)-sn-glycerol + a triacylglycerol
Specific form of: a 1,2-diacyl-3-O-(beta-D-galactosyl)-sn-glycerol + a 1,2-diacylglycerol = an acyl-3-O-(beta-D-galactosyl)-sn-glycerol + a triacylglycerol (RHEA:68116)
